Pathway: coenzyme A biosynthesis
Organism: Prochlorococcus marinus subsp. pastoris (strain CCMP1986 / NIES-2087 / MED4)

Class: Cofactor biosynthesis

Sub-pathway: CoA from (R)-pantothenate
Step 4 of 5: Phosphopantetheine adenylyltransferase, gene coaD (PMM0884), UniProt Q7V1I7, EC 2.7.7.3
  (R)-4'-phosphopantetheine + ATP + H(+) = 3'-dephospho-CoA + diphosphate [RHEA:19801]
  Cofactors: Mg(2+)
  Location: Cytoplasm
  Function: Reversibly transfers an adenylyl group from ATP to 4'-phosphopantetheine, yielding dephospho-CoA (dPCoA) and pyrophosphate.
  Evidence for the pathway: by sequence model
Step 5 of 5: Dephospho-CoA kinase, gene coaE (PMM0049), UniProt Q7V3M6, EC 2.7.1.24
  3'-dephospho-CoA + ATP = ADP + CoA + H(+) [RHEA:18245]
  Location: Cytoplasm
  Evidence for the pathway: by sequence model
